NNC 112
Rattus norvegicus, Comparative Toxicogenomics Database, MeSH C077123

NNC 112 binds to protein:
- Drd1 (PMID 12813475)
